Organism: Escherichia coli O17:K52:H18 (strain UMN026 / ExPEC)

Sub-pathway: L-methionine from L-homocysteine (MetE route)
Step 1 of 1: 5-methyltetrahydropteroyltriglutamate--homocysteine methyltransferase, gene metE (ECUMN_4355), UniProt B7NFD2, EC 2.1.1.14
  5-methyltetrahydropteroyltri-L-glutamate + L-homocysteine = tetrahydropteroyltri-L-glutamate + L-methionine [RHEA:21196]
  Cofactors: Zn(2+)
  Function: Catalyzes the transfer of a methyl group from 5-methyltetrahydrofolate to homocysteine resulting in methionine formation.
  Evidence for the pathway: by sequence model

Sub-pathway: O-succinyl-L-homoserine from L-homoserine
Step 1 of 1: Homoserine O-succinyltransferase, gene metAS (ECUMN_4539), UniProt B7NFU9, EC 2.3.1.46
  L-homoserine + succinyl-CoA = O-succinyl-L-homoserine + CoA [RHEA:22008]
  Location: Cytoplasm
  Evidence for the pathway: by sequence model

Pathway: L-methionine biosynthesis via de novo pathway (amino-acid biosynthesis) in Escherichia coli O17:K52:H18 (strain UMN026 / ExPEC).
